One subsystem of OptFlux repository model iRsp1095, a genome-scale metabolic model of an organism that the file does not name: 18 reactions.

1. aldehyde dehydrogenase
   (S)-Lactaldehyde + H2O + NAD ⇌ 2 H + (S)-Lactate + NADH  (cytosol)

2. lactate dehydrogenase
   FMN + H + (S)-Lactate ⇌ ReducedFMN + Pyruvate  (cytosol)

3. aldehyde dehydrogenase
   Methylglyoxal + H2O + NAD ⇌ 2 H + NADH + Pyruvate  (cytosol)

4. pyruvate phosphate dikinase
   Orthophosphate + ATP + Pyruvate → Diphosphate + H + AMP + Phosphoenolpyruvate  (cytosol)

5. D-lactate dehydrogenase
   (R)-Lactate + NAD ⇌ H + NADH + Pyruvate  (cytosol)

6. pyruvate carboxylase
   HCO3- + ATP + Pyruvate → Oxaloacetate + H + Orthophosphate + ADP  (cytosol)

7. phosphoenolpyruvate carboxykinase
   Oxaloacetate + ATP → Phosphoenolpyruvate + CO2 + ADP  (cytosol)

8. malic enzyme
   NADP + (S)-Malate → NADPH + CO2 + Pyruvate  (cytosol)

9. isopropylmalate/homocitrate synthase
   (2S)-2-Isopropylmalate + H + CoA ⇌ 3-Methyl-2-oxobutanoicacid + H2O + Acetyl-CoA  (cytosol)

10. acetyl-CoA hydrolase/transferase family protein
   H2O + Acetyl-CoA → H + Acetate + CoA  (cytosol)

11. acetyl-coenzyme A synthetase
   Acetate + ATP + CoA → Diphosphate + AMP + Acetyl-CoA  (cytosol)

12. phosphotransacetylase
   Orthophosphate + Acetyl-CoA ⇌ Acetylphosphate + CoA  (cytosol)

13. acetate kinase
   Acetate + ATP → Acetylphosphate + ADP  (cytosol)

14. lactoylglutathione lyase
   (R)-S-Lactoylglutathione ⇌ Methylglyoxal + Glutathione  (cytosol)

15. putative hydroxyacylglutathione hydrolase (glyoxalase II) (GLX II) protein
   H2O + (R)-S-Lactoylglutathione → (R)-Lactate + H + Glutathione  (cytosol)

16. acetyl-CoA carboxylase biotin
   Holo-[carboxylase] + HCO3- + ATP ⇌ H + Carboxybiotin-carboxyl-carrierprotein + Orthophosphate + ADP  (cytosol)

17. dihydrolipoamide dehydrogenase
   Dihydrolipoylprotein + NAD ⇌ H + NADH + Lipoylprotein  (cytosol)

18. dihydrolipoamide dehydrogenase
   NAD + EnzymeN6-(dihydrolipoyl)lysine ⇌ H + NADH + EnzymeN6-(lipoyl)lysine  (cytosol)

Subsystem: Pyruvate metabolism